Fbxo2 (F-box protein 2)
Mus musculus, UbiBrowser, known E3 ligase substrates

E3 family: Other

Substrates (5):
- Bace1 (beta-site APP cleaving enzyme 1): PMID 20854419
- App (amyloid beta precursor protein): PMID 24469452
- Insr (insulin receptor): PMID 27932386
- Grin1 (glutamate receptor, ionotropic, NMDA1 (zeta 1)): Using cell-based models and F-box Only Protein 2 (Fbxo2) knock-out mice, we found that the ubiquitin ligase substrate adaptor protein Fbxo2, previously reported to facilitate the degradation of the NMDAR subunit GluN1 in vitro, also functions to regulate GluN1 and GluN2A subunit levels in the adult mouse brain; PMID 25878288
- Grin2a (glutamate receptor, ionotropic, NMDA2A (epsilon 1)): Using cell-based models and F-box Only Protein 2 (Fbxo2) knock-out mice, we found that the ubiquitin ligase substrate adaptor protein Fbxo2, previously reported to facilitate the degradation of the NMDAR subunit GluN1 in vitro, also functions to regulate GluN1 and GluN2A subunit levels in the adult mouse brain; PMID 25878288
